Proposed model for CaSR activation of NCC through a PKC-WNK4-SPAK pathway
The Calcium-Sensing Receptor Increases Activity of the Renal NCC through the WNK4-SPAK Pathway. Silvana Bazúa-Valenti, et al. J Am Soc Nephrol. 2018 Jul;29(7):1838-1848. PMC6050918, F8

Proposed model for CaSR activation of NCC through a PKC-WNK4-SPAK pathway. Increased extracellular Ca2+ leads to CaSR-mediated inhibition of NKCC2 and ROMK, halting the transepithelial voltage difference that drags paracellular reabsorption of Ca2+ ions. Reduction in Ca2+ reabsorption in the TALH causes increased NaCl and Ca2+ delivery to the distal nephron. In the DCT, integration of calcium and NaCl homeostasis by the CaSR must respond to prevent unwanted NaCl loss. We propose the existence of a mechanism in the DCT where apically expressed CaSR responds to increased intratubular Ca2+ concentration, evoking a CaSR-Gαq-PKC-WNK4 signaling transduction pathway that promotes NCC activation. Cln-14/16, Claudin 14 and 16 heterodimers.

Possible Homo sapiens genes, matched automatically to the figure's text: CALU, KLHL3, DCT, ELL
